Caption: Overview of AR-mediated signalling pathways. Apelin-activated AR couples to Gαi and Gαq. Gαi may inhibit adenylyl cyclase, reducing cAMP production and thereby inhibiting PKA activation; activate PI3K, leading to Akt activation; or, directly activate PKC, causing activation of the mitogenic ERK pathway. Gαq activates PLCβ, inducing DAG and Ins(1,4,5)P3 production. DAG and Ins(1,4,5)P3 activate the PKC cascade and the release of intracellular Ca2+, respectively. Ca2+ release in turn activates calmodulin, which then activates nitrous oxide synthase. Finally, the AR also mediates a mechanosensory response via a β-arrestin-dependent and G-protein-independent pathway. Arrowheads indicate activation and blunted arrows indicate inhibition. (Colour available online.)
Paper: The apelin receptor: Physiology, pathology, cell signalling, and ligand modulation of a peptide-activated class A GPCR. Nigel A. Chapman, et al. Biochem Cell Biol. ;92(6):431-440. PMC4894813, F3
Pathway figure: AR-mediated signalling pathways
